Type: protein
Organism: Homo sapiens

Curated causal relations that act on it:
Ub:E2 (complex: E2 conjugating enzyme, Ubiquitin) up-regulates the activity of [this protein] by ubiquitination.
  Evidence (PMID 34199813; Homo sapiens): The ubiquitination process is mediated sequentially by three classes of enzymes consisting of a Ub-activating enzyme E1, a Ub-conjugating enzyme E2, and a Ub ligase E3. Ub is first activated by E1 in an adenosine 5′-triphosphate (ATP)-dependent manner t

Regulated entity: KCMF1
Identifier: Q9P0J7
Protein name: E3 ubiquitin-protein ligase KCMF1